Biosynthetic pathways for BCAA
NADH/NADPH bi-cofactor-utilizing and thermoactive ketol-acid reductoisomerase from Sulfolobus acidocaldarius. Chin-Yu Chen, et al. Sci Rep. 2018;8:7176. PMC5940873, F1

Biosynthetic pathways for BCAA. In the first reaction acetolactate synthase (ALS) condenses one pyruvate with another into 2-acetoacetate (for valine and leucine) or with 2-ketobutyrate to form 2-aceto-2-hydroxybutyrate (for isoleucine). Both products are then isomerized and reduced via keto-acid reductoisomerase (KARI) to form 2,3-dihydroxyisovalerate and 2,3-dihydroxy-3-methylvalerate, respectively. In this unusual two-step reaction, each substrate undergoes Mg2+-dependent alkyl migration followed by NAD(P)H-dependent reduction of the 2-keto group. Dihydroxyacid dehydratase (DHAD) converts two products of the second step to 2-ketoisovalerate and 2-keto-3-methylvalerate, respectively. The final step in the parallel pathway is conducted catalysed by amino transferase, which yields the final products of valine from 2-ketoisovalerate and isoleucine from 2-keto-3-methylvalerate. In contrast, a series of more additional enzymes are necessary to sequentially divert 2-ketoisovalerate to the leucine production pathway.
